Lipid and Cell Wall Metabolism in an organism that the file does not name
Subsystem of OptFlux repository model iSR432, a genome-scale metabolic model of an organism that the file does not name. It holds 2 reactions.

1. UDP-N-acetyl-D-glucosamine2-epimerase(Hydrolysis), EC 5.1.3.14
   H2O + UDP-N-acetyl-D-glucosamine ⇌ N-Acetyl-D-mannosamine + H+ + UDP C9H11N2O12P2  (cytosol)

2. UDP-N-acetylglucosamine2-epimerase, EC 5.1.3.14
   UDP-N-acetyl-D-glucosamine ⇌ UDP-N-acetyl-D-mannosamine  (cytosol)